Organism: Homo sapiens
Source: UniProt tissue, tissue

Members (4):
ADGRE5, CA12, HCP5, HLX

Category: Activated lymphocytes